MNXR206152: reaction in the MetaNetX namespace

Reaction: D-glucuronate + 2-(3,4-dimethoxyphenyl)-5-{[2-(3,4-dimethoxyphenyl)ethyl]amino}-2-(propan-2-yl)pentanenitrile = Norverapamil Glucuronide + H2O
Mass and charge balanced.
Compounds:
- D-glucuronate (MNXM1105765; chebi:58720), C6H9O7, charge -1, SMILES O=C([O-])[C@H]1OC(O)[C@H](O)[C@@H](O)[C@@H]1O
- 2-(3,4-dimethoxyphenyl)-5-{[2-(3,4-dimethoxyphenyl)ethyl]amino}-2-(propan-2-yl)pentanenitrile (MNXM158802; chebi:134080), C26H36N2O4, charge 0, SMILES COC1=C(OC)C=C(CCNCCCC(C#N)(C2=CC(OC)=C(OC)C=C2)C(C)C)C=C1
- Norverapamil Glucuronide (MNXM1560689; vmhM:nverp_glc), C32H43N2O10, charge -1, SMILES COC1=C(OC)C=C(CCN(CCCC(C#N)(C2=CC(OC)=C(OC)C=C2)C(C)C)[C@@H]2O[C@H](C(=O)[O-])[C@@H](O)[C@H](O)[C@H]2O)C=C1
- H2O (WATER; mnx:WATER), H2O, charge 0, SMILES [H]O[H]

The same reaction in each source database:
- VMH NVERP_GLC_GLCAASE: h + Water + Norverapamil Glucuronide => D-glucuronate + Norverapamil
- VMH NVERP_GLC_GLCAASEe: Water + h + Norverapamil Glucuronide => D-glucuronate + Norverapamil
- VMH NVERP_GLC_GLCAASEepp: Water + h + Norverapamil Glucuronide => D-glucuronate + Norverapamil
